Transcription factor: FOXL2 (forkhead box L2)
Species: Homo sapiens
Database: CollecTRI
Content: signed transcription factor to target gene interactions collected from curated and text-mined resources

Activated targets (6):
- CGA (glycoprotein hormones, alpha polypeptide): ExTRI, GEREDB, NTNU curated; PMID 16840539
- CLU (clusterin): ExTRI, NTNU curated; PMID 23051594
- CYP19A1 (cytochrome P450 family 19 subfamily A member 1): ExTRI, GEREDB, NTNU curated, SIGNOR, TRRUST; PMID 15517586, 16720712, 17192407, 18805419, 19917504, 20650879, 21271216, 21862621, 22019437, 22847492
- GNRHR (gonadotropin releasing hormone receptor): ExTRI, GEREDB; PMID 20167115, 23372819
- MC2R (melanocortin 2 receptor): ExTRI, GEREDB; PMID 20650879
- SIRT1 (sirtuin 1): SIGNOR, TRRUST; PMID 19010791

Repressed targets (9):
- CCND2 (cyclin D2): ExTRI, GEREDB, SIGNOR, TRRUST; PMID 19917504, 21862621, 22847492
- CYP11A1 (cytochrome P450 family 11 subfamily A member 1): ExTRI, GEREDB, NTNU curated, SIGNOR, TRRUST; PMID 19917504, 21862621, 22847492
- CYP17A1 (cytochrome P450 family 17 subfamily A member 1): ExTRI, GEREDB; PMID 17723227, 20207836, 21664481
- CYP26B1 (cytochrome P450 family 26 subfamily B member 1): ExTRI, NTNU curated; PMID 21757499
- PTGS2 (prostaglandin-endoperoxide synthase 2): GEREDB; PMID 19797124
- PTTG1 (PTTG1 regulator of sister chromatid separation, securin): ExTRI, NTNU curated; PMID 23051594
- SOX9 (SRY-box transcription factor 9): ExTRI, NTNU curated; PMID 20005806
- SRY (sex determining region Y): ExTRI, NTNU curated; PMID 20005806
- STAR (steroidogenic acute regulatory protein): ExTRI, GEREDB, SIGNOR, TRRUST; PMID 15059956, 19744555, 20407010, 20650879, 21862621, 22847492

Targets with no sign in the literature, counted as activated by default (11):
- ACTA2 (actin alpha 2, smooth muscle): ExTRI; PMID 21730020
- INHBA (inhibin subunit beta A): ExTRI; PMID 23567549
- CYP2B6 (cytochrome P450 family 2 subfamily B member 6): ExTRI; PMID 16720712, 21862621, 22847492
- SOD2 (superoxide dismutase 2): ExTRI; PMID 19010791
- SF1 (splicing factor 1): ExTRI; PMID 20207836, 24451388
- DMRT1 (doublesex and mab-3 related transcription factor 1): ExTRI; PMID 19264703
- FST (follistatin): ExTRI, NTNU curated; PMID 19106105, 23567549
- UBE2I (ubiquitin conjugating enzyme E2 I): ExTRI; PMID 19744555
- LATS1 (large tumor suppressor kinase 1): ExTRI; PMID 20407010
- CYP11B2 (cytochrome P450 family 11 subfamily B member 2): ExTRI; PMID 22337331
- FSHB (follicle stimulating hormone subunit beta): ExTRI; PMID 20233786, 20810560, 21700720, 22294749
